Organism: Homo sapiens

Regulation collected from pathway and interaction resources:
AR (Androgen receptor) regulates transcription of [this gene product] [HTRIdb; PMID 20610535]

Intercellular roles and location: intracellular

Target: MAGEA13P
Identifier: A6NCF6
Protein name: Putative MAGE domain-containing protein MAGEA13P